Inhibition of mTORC1 signaling by the AXIN1-STK11 axis in response to glucose starvation (Human).
GO-CAM causal activity model. Organism: Homo sapiens.

Activities:
1. protein-macromolecule adaptor activity, enabled by TULP3 [direct assay: PMID 36775821]
   input: SIRT1 [GO_REF:0000024]; ATP6V1E1 [GO_REF:0000024]
   part of: negative regulation of TORC1 signaling (part of cellular response to glucose starvation) [GO_REF:0000024]
   small-molecule activator (+): lithocholate
   directly positively regulates (+) step 2 (SIRT1 NAD-dependent protein lysine delactylase activity) [direct assay: PMID 36775821]
2. NAD-dependent protein lysine delactylase activity, enabled by SIRT1 [direct assay: PMID 38512451]
   input: ATP6V1E1 [GO_REF:0000024]
   part of: negative regulation of TORC1 signaling (part of cellular response to glucose starvation) [GO_REF:0000024]
   directly negatively regulates (-) step 3 (lysosomal proton-transporting V-type ATPase complex guanyl nucleotide exchange factor activator activity) [direct assay: PMID 38512451]
3. guanyl nucleotide exchange factor activator activity, enabled by lysosomal proton-transporting V-type ATPase complex (made of ATP6V0C, ATP6V0D1, ATP6V1A, ATP6V1D, ATP6V1E1) [direct assay: PMID 22053050]
   occurs in: lysosomal membrane [PMID 22053050]
   part of: positive regulation of TORC1 signaling (part of cellular response to amino acid stimulus) [PMID 22053050]
   indirectly negatively regulates (-) step 7 (AXIN1 protein-macromolecule adaptor activity) [direct assay: PMID 22053050]; step 4 (AXIN1 protein-macromolecule adaptor activity) [direct assay: PMID 22053050]
4. protein-macromolecule adaptor activity, enabled by AXIN1 [sequence similarity: GO_REF:0000024]
   input: STK11 [GO_REF:0000024]; PRKAA2 [GO_REF:0000024]
   occurs in: late endosome [GO_REF:0000024]
   part of: negative regulation of TORC1 signaling (part of cellular response to glucose starvation) [GO_REF:0000024]
   directly positively regulates (+) step 5 (STK11 protein serine kinase activity) [sequence similarity: GO_REF:0000024]
5. protein serine kinase activity, enabled by STK11 [direct assay: PMID 14976552]
   input: PRKAA2 [PMID 14976552]
   occurs in: late endosome [GO_REF:0000024]
   part of: negative regulation of TORC1 signaling (part of cellular response to glucose starvation) [GO_REF:0000024]
   directly positively regulates (+) step 6 (PRKAA2 AMP-activated protein kinase activity) [direct assay: PMID 14976552]
6. AMP-activated protein kinase activity, enabled by PRKAA2 [direct assay: PMID 36732624]
   part of: negative regulation of TORC1 signaling (part of cellular response to glucose starvation) [PMID 36732624]
7. protein-macromolecule adaptor activity, enabled by AXIN1 [sequence similarity: GO_REF:0000024]
   input: STK11 [GO_REF:0000024]; PRKAA1 [GO_REF:0000024]
   occurs in: late endosome [GO_REF:0000024]
   part of: negative regulation of TORC1 signaling (part of cellular response to glucose starvation) [GO_REF:0000024]
   directly positively regulates (+) step 8 (STK11 protein serine kinase activity) [sequence similarity: GO_REF:0000024]
8. protein serine kinase activity, enabled by STK11 [direct assay: PMID 14976552]
   input: PRKAA1 [PMID 14976552]
   occurs in: late endosome [GO_REF:0000024]
   part of: negative regulation of TORC1 signaling (part of cellular response to glucose starvation) [GO_REF:0000024]
   directly positively regulates (+) step 9 (PRKAA1 AMP-activated protein kinase activity) [direct assay: PMID 14976552]
9. AMP-activated protein kinase activity, enabled by PRKAA1 [direct assay: PMID 36732624]
   part of: negative regulation of TORC1 signaling (part of cellular response to glucose starvation) [PMID 36732624]

Gene products: ATP6V0C, ATP6V0D1, ATP6V1A, ATP6V1D, ATP6V1E1, AXIN1, PRKAA1, PRKAA2, SIRT1, STK11, TULP3